Reaction: H(+) + methyl-coenzyme M + a [Co(I) methanethiol-specific corrinoid protein] = coenzyme M + a [methyl-Co(III) methanethiol-specific corrinoid protein]
Mass and charge balanced.
Compounds:
- H(+) (MNXM1; mnx:PROTON), H, charge 1, SMILES [H+]
- methyl-coenzyme M (MNXM671; chebi:58286), C3H7O3S2, charge -1, SMILES CSCCS(=O)(=O)[O-]
- a [Co(I) methanethiol-specific corrinoid protein] (MNXM7546; metacycM:MtsB-Proteins), C54H79CoN14O9*2, charge 0, SMILES [*]N[C@@H](CC1=CNC=[N+]1[Co-4]123N4C5=C(C)C6=[N+]1C(=CC1=[N+]2C(=C(C)C2=[N+]3[C@@](C)([C@H]4[C@H](CC(N)=O)[C@@]5(C)CCC(=O)NC[C@@H](C)O)[C@@](C)(CC(N)=O)[C@@H]2CCC(N)=O)[C@@](C)(CC(N)=O)[C@@H]1CCC(N)=O)C(C)(C)[C@@H]6CCC(N)=O)C([*])=O
- coenzyme M (MNXM399; chebi:58319), C2H5O3S2, charge -1, SMILES O=S(=O)([O-])CCS
- a [methyl-Co(III) methanethiol-specific corrinoid protein] (MNXM7530; metacycM:Methylated-MtsB-Proteins), C55H82CoN14O9*2, charge 1, SMILES [*]N[C@@H](CC1=CNC=[N+]1[Co-3]123(C)N4C5=C(C)C6=[N+]1C(=CC1=[N+]2C(=C(C)C2=[N+]3[C@@](C)([C@H]4[C@H](CC(N)=O)[C@@]5(C)CCC(=O)NC[C@@H](C)O)[C@@](C)(CC(N)=O)[C@@H]2CCC(N)=O)[C@@](C)(CC(N)=O)[C@@H]1CCC(N)=O)C(C)(C)[C@@H]6CCC(N)=O)C([*])=O

The same reaction in each source database:
- MetaCyc: a [methyl-Co(III) methanethiol-specific corrinoid protein] + coenzyme M <=> methyl-CoM + a [Co(I) methanethiol-specific corrinoid protein] + H+
- ModelSEED: CoM + Methylated-MtsB-Proteins = H+ + Methyl CoM + MtsB-Proteins

Names: RXN-8126.c; methylated-thiol--coenzyme M methyltransferase
EC numbers: 2.1.1.251 (methylated-thiol--coenzyme M methyltransferase)
Source identifiers: MetaCyc RXN-8126, ModelSEED rxn24638
MetaNetX MNXR122149
